PRKCZ, protein kinase C, zeta (Homo sapiens)

Lipid-related gene in the LIPID MAPS Proteome Database (LMP002054). Gene ID 5590. UniProt Q05513.

Synonyms: PKC-ZETA; PKC2
Map Location: 1p36.33-p36.2
EC Number: 2.7.11.13
Summary: Protein kinase C (PKC) zeta is a member of the PKC family of serine/threonine kinases which are involved in a variety of cellular processes such as proliferation, differentiation and secretion. Unlike the classical PKC isoenzymes which are calcium-dependent, PKC zeta exhibits a kinase activity which is independent of calcium and diacylglycerol but not of phosphatidylserine. Furthermore, it is insensitive to typical PKC inhibitors and cannot be activated by phorbol ester. Unlike the classical PKC isoenzymes, it has only a single zinc finger module. These structural and biochemical properties indicate that the zeta subspecies is related to, but distinct from other isoenzymes of PKC. Alternative splicing results in multiple transcript variants encoding different isoforms. [provided by RefSeq, Jul 2008]
Catalytic Activity: ATP + a protein = ADP + a phosphoprotein.
Enzyme Regulation: Atypical PKCs (PRKCI and PRKCZ) exhibit an elevated basal enzymatic activity (that may be due to the interaction with SMG1 or SQSTM1) and are not regulated by diacylglycerol, phosphatidylserine, phorbol esters or calcium ions. Two specific sites, Thr-410 (activation loop of the kinase domain) and Thr-560 (turn motif), need to be phosphorylated for its full activation. Phosphatidylinositol 3,4,5-trisphosphate might be a physiological activator (By similarity).
Function: Calcium- and diacylglycerol-independent serine/threonine-protein kinase that functions in phosphatidylinositol 3-kinase (PI3K) pathway and mitogen-activated protein (MAP) kinase cascade, and is involved in NF-kappa-B activation, mitogenic signaling, cell proliferation, cell polarity, inflammatory response and maintenance of long-term potentiation (LTP). Upon lipopolysaccharide (LPS) treatment in macrophages, or following mitogenic stimuli, functions downstream of PI3K to activate MAP2K1/MEK1-MAPK1/ERK2 signaling cascade independently of RAF1 activation. Required for insulin-dependent activation of AKT3, but may function as an adapter rather than a direct activator. Upon insulin treatment may act as a downstream effector of PI3K and contribute to the activation of translocation of the glucose transporter SLC2A4/GLUT4 and subsequent glucose transport in adipocytes. In EGF-induced cells, binds and activates MAP2K5/MEK5-MAPK7/ERK5 independently of its kinase activity and can activate JUN promoter through MEF2C. Through binding with SQSTM1/p62, functions in interleukin-1 signaling and activation of NF-kappa-B with the specific adapters RIPK1 and TRAF6. Participates in TNF-dependent transactivation of NF-kappa-B by phosphorylating and activating IKBKB kinase, which in turn leads to the degradation of NF-kappa-B inhibitors. In migrating astrocytes, forms a cytoplasmic complex with PARD6A and is recruited by CDC42 to function in the establishment of cell polarity along with the microtubule motor and dynein. In association with FEZ1, stimulates neuronal differentiation in PC12 cells. In the inflammatory response, is required for the T-helper 2 (Th2) differentiation process, including interleukin production, efficient activation of JAK1 and the subsequent phosphorylation and nuclear translocation of STAT6. May be involved in development of allergic airway inflammation (asthma), a process dependent on Th2 immune response. In the NF-kappa-B-mediated inflammatory response, can relieve SETD6-dependent repression of NF-kappa-B target genes by phosphorylating the RELA subunit at 'Ser-311'. Necessary and sufficient for LTP maintenance in hippocampal CA1 pyramidal cells. In vein endothelial cells treated with the oxidant peroxynitrite, phosphorylates STK11 leading to nuclear export of STK11, subsequent inhibition of PI3K/Akt signaling, and increased apoptosis. {ECO
Ptm: CDH5 is required for its phosphorylation at Thr-410. Phosphorylated by protein kinase PDPK1; phosphorylation is inhibited by the apoptotic C-terminal cleavage product of PKN2. Phosphorylation at Thr-410 by PI3K activates the kinase. {ECO
Similarity: Belongs to the protein kinase superfamily. AGC Ser/Thr protein kinase family. PKC subfamily.
Similarity: Contains 1 AGC-kinase C-terminal domain.
Similarity: Contains 1 OPR domain.
Similarity: Contains 1 phorbol-ester/DAG-type zinc finger.
Similarity: Contains 1 protein kinase domain.
Subcellular Location: Cytoplasm. Endosome. Cell junction. Note=In the retina, localizes in the terminals of the rod bipolar cells (By similarity). Associates with endosomes. Presence of KRIT1, CDH5 and RAP1B is required for its localization to the cell junction.
Subunit: Forms a ternary complex with SQSTM1 and KCNAB2. Forms another ternary complex with SQSTM1 and GABRR3. Forms a complex with SQSTM1 and MAP2K5 (By similarity). Interacts with PARD6A, PARD6B, PARD6G and SQSTM1. Part of a complex with PARD3, PARD6A or PARD6B or PARD6G and CDC42 or RAC1. Interacts with ADAP1/CENTA1. Forms a ternary complex composed of SQSTM1 and PAWR. Interacts directly with SQSTM1 (Probable). Interacts with IKBKB. Interacts (via the protein kinase domain) with WWC1. Forms a tripartite complex with WWC1 and DDR1, but predominantly in the absence of collagen. Component of the Par polarity complex, composed of at least phosphorylated PRKCZ, PARD3 and TIAM1. Interacts with PDPK1 (via N-terminal region). {ECO
Tissue Specificity: Expressed in brain, and to a lesser extent in lung, kidney and testis.
KEGG pathways: Hippo signaling pathway; Platelet activation; Rap1 signaling pathway
GO function: ATP binding (IEA); insulin receptor substrate binding (IC); potassium channel regulator activity (IEA); protein kinase activity (IDA); protein kinase C activity (IEA); protein serine/threonine kinase activity (IDA); zinc ion binding (IEA)
GO process: actin cytoskeleton reorganization (IEA); activation of phospholipase D activity (IEA); activation of protein kinase B activity (IEA); blood coagulation (TAS); cell migration (IEA); establishment of cell polarity (ISS); inflammatory response (IEA); insulin receptor signaling pathway (IEA); long-term memory (IEA); long-term synaptic potentiation (ISS); membrane hyperpolarization (IEA); microtubule cytoskeleton organization (IEA); negative regulation of apoptotic process (TAS); negative regulation of hydrolase activity (IEA); negative regulation of insulin receptor signaling pathway (IMP); negative regulation of peptidyl-tyrosine phosphorylation (IMP); negative regulation of protein complex assembly (IMP); neuron projection extension (IEA); peptidyl-serine phosphorylation (IDA); platelet activation (TAS); positive regulation of cell-matrix adhesion (IEA); positive regulation of cell proliferation (IEA); positive regulation of ERK1 and ERK2 cascade (IMP); positive regulation of excitatory postsynaptic membrane potential (ISS); positive regulation of glucose import (IEA); positive regulation of insulin receptor signaling pathway (ISS); positive regulation of interleukin-10 secretion (ISS); positive regulation of interleukin-13 secretion (ISS); positive regulation of interleukin-4 production (ISS); positive regulation of interleukin-5 secretion (ISS); positive regulation of NF-kappaB transcription factor activity (ISS); positive regulation of T-helper 2 cell cytokine production (ISS); positive regulation of T-helper 2 cell differentiation (ISS); protein heterooligomerization (IEA); protein kinase C signaling (IEA); protein localization to plasma membrane (IEA); protein phosphorylation (IDA); signal transduction (TAS); transforming growth factor beta receptor signaling pathway (TAS); vesicle transport along microtubule (IEA)
GO component: apical cortex (IEA); apical plasma membrane (IEA); axon hillock (IEA); cell-cell junction (IDA); cell junction (TAS); cell leading edge (IEA); cytoplasm (TAS); cytosol (IEA); endosome (IEA); extracellular vesicular exosome (IDA); membrane (TAS); membrane raft (IEA); microtubule organizing center (IEA); myelin sheath abaxonal region (IEA); nuclear envelope (IEA); nuclear matrix (IEA); perinuclear region of cytoplasm (IEA); plasma membrane (TAS); protein complex (IEA); tight junction (IEA)
Domains: AGC-kinase, C-terminal; Diacylglycerol/phorbol-ester binding; Phox/Bem1p; Protein kinase C; Protein kinase C-like, phorbol ester/diacylglycerol-binding domain; Protein kinase domain; Protein kinase, ATP binding site; Protein kinase, C-terminal; Protein kinase-like domain; Serine/threonine-protein kinase, active site; Serine/threonine/dual specificity protein kinase, catalytic domain